MetaCyc pathway: sophorosyloxydocosanoate deacetylation

2 reactions in ModelSEED biochemistry, ordered through shared intermediates.

1. rxn19484 | 13-sophorosyloxydocosanoate 6',6''-diacetate-esterase | H2O + 13-[O(2')-beta-D-glucopyranosyl-beta-D-glucopyranosyloxy]docosanoate O(6'),O(6'')-diacetate => Acetate + H+ + 13-[O(2')-beta-D-glucopyranosyl-beta-D-glucopyranosyloxy]docosanoate O(6'')-acetate | EC 3.1.1.6; dG'0 -7.3 +/- 0.6 kcal/mol (eQuilibrator)
2. rxn19483 | 13-[O(2')-beta-D-glucopyranosyl-beta-D-glucopyranosyloxy]docosanoate O(6'')-acetate-esterase | H2O + 13-[O(2')-beta-D-glucopyranosyl-beta-D-glucopyranosyloxy]docosanoate O(6'')-acetate => Acetate + H+ + 13-Sophorosyloxydocosanoic acid | EC 3.1.1.6; dG'0 -7.3 +/- 0.6 kcal/mol (eQuilibrator)

Classes: Fatty Acid and Lipid Degradation; Degradation/Utilization/Assimilation